Complex: Telomerase holoenzyme complex
Organism: Homo sapiens
Complex Portal accession: CPX-265
Assembly: Heterodecamer

A reverse transcriptase complex that is essential for maintenance of telomeres. Catalytic subunit TERT and RNA template TERC (CPX-17) are essential for telomerase activity, adding telomeric repeats (TTAGGG) at chromosome ends to compensate for the telomere loss that is caused by incomplete genome end replication Elongates the single-stranded G-rich 3' protruding ends of chromosomal DNA using TERC RNA as a template. WRAP53 (also known as TCAB1, Q9BUR4) binds to the CAB box in TERC and facilitates localization of the telomerase complex to Cajal bodies. In S-phase, telomerase holoenzyme complex is targeted from Cajal bodies to telomeres by binding of TERT to the shelterin subunit, ACD (Q96AP0).

Properties: The double-hairpin H/ACA RNA scaffolds the assembly of two copies each of dyskerin, NHP2, NOP10 and GAR1, one on each hairpin with a single TCAB1 binding to the apical end. The conserved RNA-binding domain, reverse transcriptase and C-terminal extension of TERT form a ring, and the TERT-unique TEN and TRAP (a large insertion in RT fingers) form a complex above the TERT ring.The DNA-RNA duplex is held in the active site by interactions with TERT conserved motifs

Gene Ontology: telomere maintenance via telomerase (GO:0007004); telomerase holoenzyme complex (GO:0005697); telomeric DNA binding (GO:0042162); telomerase activity (GO:0003720)

Components:
TERT (Telomerase reverse transcriptase, UniProt O14746), 1 copy
DKC1 (H/ACA ribonucleoprotein complex subunit DKC1, UniProt O60832), 2 copies
WRAP53 (Telomerase Cajal body protein 1, UniProt Q9BUR4), 1 copy
NOP10 (H/ACA ribonucleoprotein complex subunit 3, UniProt Q9NPE3), 2 copies
NHP2 (H/ACA ribonucleoprotein complex subunit 2, UniProt Q9NX24), 2 copies
GAR1 (H/ACA ribonucleoprotein complex subunit 1, UniProt Q9NY12), 2 copies
RNA URS00004A7003_9606, 1 copy

Disease: Cancer [MONDO:0004992]: a malignant neoplasm in which new abnormal tissue grow by excessive cellular division and proliferation more rapidly than normal and continues to grow after the stimuli that initiated the new growth cease.; Dyskeratosis congenita [MONDO:0015780]: a rare ectodermal dysplasia that often presents with the classic triad of nail dysplasia, skin pigmentary changes, and oral leukoplakia associated with a high risk of bone marrow failure (BMF) and cancer.; Revesz syndrome [MONDO:0009990]: a rare, severe phenotypic variant of dyskeratosis congenita (MONDO:0015780) with an onset in early childhood, characterized by features of DC (e.g. skin hyper/hypopigmentation, nail dystrophy, oral leukoplakia, high risk of bone marrow failure (BMF) and cancer, developmental delay sparse and fine hair) in conjunction with bilateral exudative retinopathy, and intracranial calcifications.; Hoyeraal-Hreidarsson syndrome (HHS) [MONDO:0018045]: a very rare X-linked recessive disorder considered to be a severe variant of dyskeratosis congenita (MONDO:0015780) characterized by intrauterine growth retardation, microcephaly, cerebellar hypoplasia, progressive combined immune deficiency and aplastic anemia.; Idiopathic pulmonary fibrosis [EFO:0000768]: chronic and progressive fibrosis of the lung parenchyma of unknown cause.; Lymphoid neoplasm [EFO:0001642]: malignant lymphoma composed of large B lymphoid cells whose nuclear size can exceed normal macrophage nuclei, or more than twice the size of a normal lymphocyte. The pattern is predominantly diffuse. Most of these lymphomas represent the malignant counterpart of B-lymphocytes at midstage in the process of differentiation.; Mantle cell lymphoma [EFO:1001469]: a type of non-Hodgkin lymphoma (NHL) that develops when the body makes abnormal B-lymphocytes, called lymphoma cells.; Aplastic anemia [HP:0001915]: a pancytopenia with a hypocellular marrow that is characterized by reduced numbers of all blood cell types (red blood cells, white blood cells, and platelets) owing to reduced production. About 75% of cases are classified as idiopathic, in about 15% of cases a drug or infection can be identified that precipitates the aplasia and in the remaining 10% of patients the aplastic anemia is constitutional - i.e., is familial or presents with one or more associated somatic abnormalities.; Clear cell sarcoma of kidney [EFO:0000350]: a rare, primary, genetic renal tumor usually characterized by a unilateral, unicentric, morphologically diverse tumor that arises from the renal medulla and has a tendency for vascular invasion. Clinically it presents with a palpable abdominal mass, abdominal or flank pain, hematuria, anemia and/or fatigue. Metastatic spread to lymph nodes, bones, lungs, retroperitoneum, brain and liver is common at time of diagnosis and therefore bone pain, cough or neurological compromise may be associated. Metastases to unusual sites, such as the scalp, neck, nasopharynx, axilla, orbits and epidural space, have been reported.; Familial melanoma [MONDO:0018961]: a rare inherited form of melanoma characterized by development of histologically confirmed melanoma in two first degrees relatives or more relatives in an affected family.
Rhea reactions: RHEA:22508
PDB structures: 7BGB, 7TRC
EMDB maps: EMD-26085, EMD-26085, EMD-12177
Evidence: biological system reconstruction evidence based on inference from background scientific knowledge used in manual assertion (ECO:0005547)
References: PMID 33883742, PMID 20351177, PMID 18082603, PMID 27215853, PMID 26400640, PMID 28196338, PMID 26581521, PMID 35418675